# T-box(Met) regulon

Organism: Staphylococcus aureus subsp. aureus N315
Source: RegPrecise 3
Regulator type: RNA regulatory element
Size: 5 genes in 1 operons
Method: comparative genomics reconstruction; positions are relative to the first gene's start codon

Regulated operons:
Operon metI-metC-metF-metE-mdh
  Element: CGTAAACACAATAAA... at -434 (score 74.8); GTTAATAAGTATGGG... at -229 (score 35.7)
  metI (SA0347): Cystathionine gamma-synthase (EC 2.5.1.48)
  metC (SA0346): Cystathionine beta-lyase (EC 4.4.1.8)
  metF (SA0345): 5,10-methylenetetrahydrofolate reductase (EC 1.5.1.20) / Homolog of homocysteine-binding domain
  metE (SA0344): 5-methyltetrahydropteroyltriglutamate--homocysteine methyltransferase (EC 2.1.1.14)
  mdh (SA0343): Metal-dependent hydrolase/cyclase

Biological process: Amino acid metabolism
Effector: Met-tRNA
Regulator family: RF00230
Regulog: T-box(Met) - Staphylococcaceae
